Curated chemical-gene interactions, Comparative Toxicogenomics Database
Organism: Mus musculus

The compound results in decreased activity of protein:
- Mapk1, Mapk3 (PMID 22084399)

Effects on cell and tissue processes:
- the compound results in decreased ERK1 and ERK2 cascade, in Epidermis, Cell Line (PMID 22084399)
- the compound results in decreased I-kappaB kinase/NF-kappaB signaling, in Epidermis, Cell Line (PMID 22084399)
- the compound results in increased negative regulation of mitotic cell cycle, in Epidermis, Cell Line (PMID 22084399)

Compound: norathyriol (MeSH C069053)
